Category: Locally secreted in male tissues
Organism: Homo sapiens
Source: HPA secretome, mainclass

Members (120):
ACR, BPIFA3, BSPH1, CATSPERG, CCDC112, CCDC70, CES5A, CLPSL1, CLPSL2, CNBD1, CPA5, CRISP1, CRISP2, CST11, CST8, CST9L, CSTL1, DEFB104A, DEFB105A, DEFB106B, DEFB107B, DEFB110, DEFB112, DEFB113, DEFB114, DEFB115, DEFB116, DEFB118, DEFB119, DEFB121, DEFB125, DEFB126, DEFB127, DEFB128, DEFB129, DEFB130A, DEFB130B, DEFB131B, DEFB132, DEFB133, DEFB134, DEFB135, DEFB136, DHH, DKKL1, EDDM3A, EDDM3B, ELSPBP1, EPPIN, FAM24A
FNDC7, FREY1, GLIPR1L1, GPX5, GPX6, IZUMO4, KLK2, KLK3, KLK4, LAS2, LCN10, LCN12, LCN6, LCN8, LCN9, LIPI, LRCOL1, LY6K, LYZL1, LYZL2, LYZL4, LYZL6, MEI1, MSMB, MSMP, NPFF, OOSP2, PATE1, PATE2, PATE3, PATE4, PRSS37, PRSS38, PRSS48, PRSS50, PRSS54, PRSS58, RNASE10, RNASE11, RNASE12, RNASE13, RNASE9, SEMG1, SEMG2, SIRPD, SPACA3, SPACA5B, SPACA7, SPAG11A, SPAG11B
SPATA20, SPINK13, SPINT3, SPINT4, SPMIP8, TBL2, TEX101, TMEFF2, TULP2, VWA5B1, WFDC10A, WFDC10B, WFDC11, WFDC13, WFDC3, WFDC6, WFDC8, WFDC9, ZPBP, ZPBP2